Text mining of the figure suggests these Homo sapiens genes: JAK2, STAT3, LEPR, IL4

Caption: . Schematic diagram for the proposed leptin/OB-R signaling exerts a pro-apoptotic effect on B lymphocyte-induced SGEC apoptosis via IL-4 secretion in SjS.
Paper: Leptin/OB-R pathway promotes IL-4 secretion from B lymphocytes and induces salivary gland epithelial cell apoptosis in Sjögren's syndrome. Ting Xu, et al. Oncotarget. 2017 Sep 8;8(38):63417-63429. PMC5609933, Figure 6
Pathway figure: Leptin/OB-R pathway promotes IL-4 secretion from B lymphocytes and induces salivary gland epithelial cell apoptosis in Sjögren's syndrome
